Methionine Metabolism in Escherichia coli IAI1
Subsystem of iECIAI1_1343, a genome-scale metabolic model of Escherichia coli IAI1. It holds 14 reactions and 13 genes.
The model file names no subsystems; reactions are grouped by the subsystem or pathway that their identifiers have in BiGG, VMH, KEGG or MetaCyc, so a group may be only a fragment of its pathway.

1. S-adenosylhomocysteine nucleosidase (AHCYSNS), EC 3.2.2.9
   S-Adenosyl-L-homocysteine + H2O => Adenine + S-Ribosyl-L-homocysteine  (cytosol)
   Genes: pfs
   Rhea 17806, 17808; KEGG R00194; MetaNetX MNXR95625

2. S-ribosylhomocysteine cleavage enzyme (RHCCE), EC 4.4.1.21
   S-Ribosyl-L-homocysteine => 4,5-dihydroxy-2,3-pentanedione + L-Homocysteine  (cytosol)
   Genes: luxS
   Rhea 17754, 17753; KEGG R01291; MetaNetX MNXR104026

3. 4,5-dihydroxy-2,3-pentanedione cyclization (spontaneous) (DHPTDCs2)
   4,5-dihydroxy-2,3-pentanedione => (2R,4S)-2-methyl-2,4-dihydroxydihydrofuran-3-one  (cytosol)
   Genes: none (spontaneous)
   Rhea 35157, 35158; MetaNetX MNXR97442

4. (2R,4S)-2-methyl-2,3,3,4-tetrahydroxytetrahydrofuran synthesis (spontaneous) (MTHTHFSs)
   H2O + (2R,4S)-2-methyl-2,4-dihydroxydihydrofuran-3-one => (2R,4S)-2-methyl-2,3,3,4-tetrahydroxytetrahydrofuran  (cytosol)
   Genes: none (spontaneous)
   Rhea 35161, 35162; MetaNetX MNXR101756

5. 4,5-dihydroxy-2,3-pentanedione cyclization (spontaneous) (DHPTDCs)
   4,5-dihydroxy-2,3-pentanedione => H2O + 4-hydroxy-5-methyl-3(2H)-furanone  (cytosol)
   Genes: none (spontaneous)
   MetaNetX MNXR97441

6. Methionine synthase (METS), EC 2.1.1.13
   5-Methyltetrahydrofolate + L-Homocysteine => H+ + L-Methionine + 5,6,7,8-Tetrahydrofolate  (cytosol)
   Genes: metH or metE
   Rhea 11173, 11175; KEGG R00946; MetaNetX MNXR101481

7. Methionine adenosyltransferase (METAT), EC 2.5.1.6
   ATP C10H12N5O13P3 + H2O + L-Methionine => S-Adenosyl-L-methionine + Phosphate + Diphosphate  (cytosol)
   Genes: metK
   Rhea 21082, 21081; KEGG R00177; MetaNetX MNXR101407

8. Methionine oxidation (spontaneous) (METOX1s)
   Hydrogen peroxide + L-Methionine => H2O + L-Methionine Sulfoxide  (cytosol)
   Genes: none (spontaneous)
   MetaNetX MNXR101479

9. L-methionine-S-oxide reductase (METSOXR1), EC 1.8.4.14, 1.8.4.13
   L-Methionine Sulfoxide + Reduced thioredoxin => H2O + L-Methionine + Oxidized thioredoxin  (cytosol)
   Genes: (msrA and trxC) or (msrA and trxA)
   KEGG R02025; MetaNetX MNXR101484

10. Methionine oxidation 2 (spontaneous) (METOX2s)
   Hydrogen peroxide + L-Methionine => H2O + L-methionine-R-sulfoxide  (cytosol)
   Genes: none (spontaneous)
   MetaNetX MNXR138590

11. L-methionine-R-sulfoxide reductase (METSOXR2), EC 1.8.4.14
   L-methionine-R-sulfoxide + Reduced thioredoxin => H2O + L-Methionine + Oxidized thioredoxin  (cytosol)
   Genes: (msrB and trxC) or (msrB and trxA)
   KEGG R07608; MetaNetX MNXR138594

12. Homoserine O-succinyltransferase (HSST), EC 2.3.1.46
   L-Homoserine + Succinyl-CoA => Coenzyme A + O-Succinyl-L-homoserine  (cytosol)
   Genes: metA
   Rhea 22010, 22011; KEGG R01777; MetaNetX MNXR100741

13. O-succinylhomoserine lyase (L-cysteine) (SHSL1), EC 2.5.1.48
   L-Cysteine + O-Succinyl-L-homoserine => L-Cystathionine + H+ + Succinate  (cytosol)
   Genes: metB
   Rhea 20398, 20399; KEGG R03260; MetaNetX MNXR104380

14. Cystathionine b-lyase (CYSTL), EC 4.4.1.8
   L-Cystathionine + H2O => L-Homocysteine + Ammonium + Pyruvate  (cytosol)
   Genes: malY or metC
   Rhea 13967, 13965; KEGG R01286; MetaNetX MNXR96469

Genes: malY, metC, pfs, metK, metH, metE, metB, metA, msrA, trxC, trxA, msrB, luxS